SEED subsystem: Proton-dependent Peptide Transporters

A family of proton-dependent peptide symporters that utilize the proton gradient as driving force and lack cognate binding proteins

These proton-dependent dipeptide and tripeptide transporters are members of the peptide transport (PTR) family (also called proton-dependent oligopeptide transporter or POT family) and are found in all organisms. In E. coli, there are four members of the family, only two of which have been experimentally characterized. There is some redundancy in substrate specificity among the transporters.

Literature:
From bacteria to man: archaic proton-dependent peptide transporters at work. Daniel H Physiology (Bethesda, Md.) 2006 Apr, PMID 16565475
The PTR family: a new group of peptide transporters. Steiner HY Molecular microbiology 1995 Jun, PMID 7476181